A pathway in Bos taurus.

Interactions (the order is not curated; it follows the arrows of the diagram):
1. ACE Inhibitor -| ACE
2. AGT -> Angiotensin I (catalysed by REN)
3. Angiotensin I => Ang 1-9 (catalysed by ACE2)
4. Angiotensin I => Angiotensin II (catalysed by CMA1; PMID 18035185)
5. Angiotensin I => Angiotensin II (catalysed by ACE)
6. Angiotensin I => Angiotensin II (catalysed by CTSG; PMID 18035185)
7. Ang 1-9 => Ang 1-7
8. Ang 1-7 => Ang 1-5 (catalysed by ACE)
9. Ang 1-7 binds MAS1
10. Angiotensin II => Ang 1-7 (catalysed by ACE2)
11. Angiotensin II binds AGTR2
12. Angiotensin II binds AGTR1
13. AGTR1 -> TFs (dashed line)
14. TFs drives transcription or translation of CYP11B2 (LOC112449566)
15. REN -> ATP6AP2
16. ATP6AP2 -> TFs (dashed line)
17. TFs drives transcription or translation of TGFB1
18. KNG1 => Bradykinin (catalysed by ACE)
19. Bradykinin binds BDKRB1
20. Bradykinin binds BDKRB2
21. BDKRB2 -> Prostacyclin (dashed line)
22. BDKRB2 -> EDHF (dashed line)
23. BDKRB2 -> NOS3 (dashed line)
24. Ca²⁺ -> TFs (dashed line)
25. Deoxycorticosterone => Aldosterone (catalysed by CYP11B2 (LOC112449566))
26. Aldosterone binds NR3C2

Genes and proteins (17): NOS3, AGTR2, BDKRB1, AGTR1, TGFB1, CTSG, KNG1, ACE, CMA1, REN, LOC112449566, MAS1, ACE2, AGT, NR3C2, ATP6AP2, BDKRB2

Metabolites: Ang 1-5, Aldosterone, Bradykinin, Angiotensin II, Ca²⁺, Angiotensin I, ACE Inhibitor, Deoxycorticosterone, Ang 1-7, Prostacyclin, Ang 1-9

Pathway name: ACE inhibitor pathway
Organism: Bos taurus. WikiPathways WP1033.
This pathway was inferred from Homo sapiens pathway WP554_96328] with a 90.0% conversion rate.
Classified as: angiotensin signaling pathway; ACE inhibitor drug pathway

The core of this pathway was elucidated over a century ago and involves the conversion of angiotensinogen to angiotensin I (Ang I) by renin, its subsequent conversion to angiotensin II (Ang II) by angiotensin converting enzyme. Ang II activates the angiotensin II receptor type 1 to induce aldosterone synthesis, increasing water and salt resorption and potassium excretion in the kidney and increasing blood pressure.

Source: PharmGKB (http://www.pharmgkb.org/do/serve?objId=PA2023&objCls=Pathway)

Diagram labels: Blood vessels; Mesangial cells around blood vessels in the kidneys; Zona glomerulosa of the adrenal gland
Literature for components:
- AGTR2: PMID 18035185
- Aldosterone: PMID 15134803
- TGFB1: PMID 16374430
- CYP11B2 (LOC112449566): PMID 15134803
- MAS1: PMID 18449520
- ACE2: PMID 18449520
- NR3C2: PMID 15134803, 18729003
- ATP6AP2: PMID 18417113
- ACE: PMID 15174896
References:
- Bassett MH et al. (2004) The regulation of aldosterone synthase expression. Mol Cell Endocrinol. PMID 15134803
- Huang Y et al. (2006) Renin increases mesangial cell transforming growth factor-beta1 and matrix proteins through receptor-mediated, angiotensin II-independent mechanisms. Kidney Int. PMID 16374430
- Athyros VG et al. (2007) Angiotensin II reactivation and aldosterone escape phenomena in renin-angiotensin-aldosterone system blockade: is oral renin inhibition the solution? Expert Opin Pharmacother. PMID 17376010
- Hamming I et al. (2007) The emerging role of ACE2 in physiology and disease. J Pathol. PMID 17464936
- Batenburg WW et al. (2008) The (pro)renin receptor: a new addition to the renin-angiotensin system? Eur J Pharmacol. PMID 18417113
- Weir MR (2007) Effects of renin-angiotensin system inhibition on end-organ protection: can we do better? Clin Ther. PMID 18035185
- Ferreira AJ et al. (2008) Are we poised to target ACE2 for the next generation of antihypertensives? J Mol Med. PMID 18449520
- McDowell SE et al. (2006) Systematic review and meta-analysis of ethnic differences in risks of adverse reactions to drugs used in cardiovascular medicine. BMJ. PMID 16679330
- Schwartz GL et al. (2004) Pharmacogenetics of antihypertensive drug responses. Am J Pharmacogenomics. PMID 15174896
- Maron BA et al. (2008) Mineralocorticoid receptor antagonists and endothelial function. Curr Opin Investig Drugs. PMID 18729003